Ca(II)-transporting ATPase (EC 7.2.2.10): catalytic mechanism

This enzyme is a key regulator of striated muscle performance by acting as the major Ca(II)-ATPase responsible for the reuptake of cytosolic Ca(II) into the sarcoplasmic reticulum. Catalyses the hydrolysis of ATP coupled with the translocation of calcium from the cytosol to the sarcoplasmic reticulum lumen. Contributes to calcium sequestration involved in muscular excitation/contraction.
Reference protein: Sarcoplasmic/endoplasmic reticulum calcium ATPase 1, ATP2A1 (P04191) of Oryctolagus cuniculus (Rabbit)
Reaction: water (CHEBI:15377) + calcium(2+) (CHEBI:29108) + ATP(4-) (CHEBI:30616) => calcium(2+) (CHEBI:29108) + hydron (CHEBI:15378) + ADP(3-) (CHEBI:456216) + hydrogenphosphate (CHEBI:43474)

Catalytic residues:
- Asp703 (Asp703 in PDB 1su4 chain A, CATH 3.40.50.1000): metal ligand
- Asp351 (Asp351 in PDB 1su4 chain A, CATH 3.40.50.1000): covalent catalysis
- Asp707 (Asp707 in PDB 1su4 chain A, CATH 3.40.50.1000): metal ligand

Mechanism proposal 1 (rating 3 of 3): The mechanism of the Ca(II)-ATPase is usually discussed in terms of the E1–E2 model developed from the Post-Albers scheme for the (Na+,K+)-ATPase. This model proposes that the Ca(II)-ATPase can exist in one of two distinct forms, E1 and E2. In the E1 conformation, the ATPase contains two high-affinity binding sites for Ca(II) that are exposed to the cytoplasm, whereas in the E2 conformation these two sites have been transformed into low-affinity sites exposed to the lumen of the SR Following the binding of MgATP to the Ca(II)-bound form of the ATPase, the ATPase is phosphorylated at Asp351 and undergoes a change in conformation to the E2 state. Following loss of Ca(II) to the lumen of the SR, the ATPase is dephosphorylated and is recycled to the E1 state.
Step 1. 
References: What the structure of a calcium pump tells us about its mechanism (PMID:11389676); Crystal structure of the calcium pump of sarcoplasmic reticulum at 2.6 A resolution. (PMID:10864315); Molecular dynamics simulation exploration of cooperative migration mechanism of calcium ions in sarcoplasmic reticulum Ca2+-ATPase. (PMID:19242958); Microsecond molecular dynamics simulations of Mg²⁺- and K⁺-bound E1 intermediate states of the calcium pump. (PMID:24760008); Calcium binding and allosteric signaling mechanisms for the sarcoplasmic reticulum Ca²+ ATPase. (PMID:22821874); In and out of the cation pumps: P-type ATPase structure revisited. (PMID:20634056); Protonation and hydrogen bonding of Ca2+ site residues in the E2P phosphoenzyme intermediate of sarcoplasmic reticulum Ca2+-ATPase studied by a combination of infrared spectroscopy and electrostatic calculations. (PMID:17890386)
